# EWSR1-NR4A3 fusion
KEGG variant 8013v1, Homo sapiens
Type: 
Gene: NR4A3  nuclear receptor subfamily 4 group A member 3

Variations:
translocation t(9;22)(q21-31;q12); COSF: 496 355 356

Networks:
Transcription (cancer) (nt06240)

Diseases:
Extraskeletal myxoid chondrosarcoma (H00053)

References:
Thway K. Pathology of soft tissue sarcomas. Clin Oncol (R Coll Radiol) 21:695-705 (2009) doi:10.1016/j.clon.2009.07.016
